gossypetin
Oryctolagus cuniculus, Comparative Toxicogenomics Database, MeSH C059922

Gossypetin results in increased expression of protein:
- PTEN (PMID 25622137)

Interactions in context:
- gossypetin promotes the reaction [Cholesterol, Dietary results in increased expression of PIK3C3 protein] (PMID 25622137)
- Cholesterol, Dietary promotes the reaction [gossypetin results in increased expression of PTEN protein] (PMID 25622137)

Effects on cell and tissue processes:
- gossypetin promotes the reaction [Cholesterol, Dietary results in increased positive regulation of autophagosome assembly], in Aorta (PMID 25622137)
- gossypetin results in increased positive regulation of autophagosome assembly, in Aorta (PMID 25622137)
